Pathway figure: Role of oxidative stress and DNA repair proteins in cells
Paper: Immunohistochemical analysis of oxidative stress and DNA repair proteins in normal mammary and breast cancer tissues. Carol D Curtis, et al. BMC Cancer. 2010;10:9-9. PMC2830938, F1
Text mining of the figure suggests these Mus musculus genes: Mpg, jt, Shh

Caption: Role of oxidative stress and DNA repair proteins in cells. NM23-H1 induced DNA nicks may lead to DNA repair or apoptosis. Endogenous or exogenous alkylating agents cause DNA lesions such as 3-methylguanine (3-MeG), which are recognized and removed by MPG and leave apurinic sites. Ape1/Ref-1 recognizes apurinic sites and cleaves the adjacent DNA backbone. DNA repair can be completed through the base excision repair pathway. If not repaired, apurinic sites can result in double-stranded breaks. γ-H2AX associates with double-stranded breaks and recruits DNA repair proteins. Reactive oxygen species (ROS), which include superoxide (O2–·), hydrogen peroxide (H2O2), and hydroxyl radical (OH·), are formed as byproducts of normal cellular metabolism and can produce DNA lesions such as 8-OxoG, which are excised by cellular DNA glycosylases. Accumulated O2 interacts with nitric oxide (NO·) to produce peroxynitrite (OONO–), which in turn nitrates tyrosines and alters protein structure/function. TrxR uses NADPH to reduce Trx, which in turn reduces and activates Ape1/Ref-1. Activated Ape1/Ref-1 reduces a number of proteins including various transcription factors.
